FASN (Homo sapiens): relations recorded in Recon X (part 2 of 2)
These relations were computed from reaction records, so a cited paper may support only one of the underlying steps.

FASN catalyses a step that precedes the step catalysed by ACSS2 [PMID 2669958, 7567999, 10843999, 11756679, 12623130, 12689621 and 1 more]; ADA [PMID 1550832, 8438778, 12381379, 15016824]; ADK [PMID 1550832, 8438778]; AHCY [PMID 1550832, 2596825, 8438778, 12590576]; AK1 [PMID 9759482, 14598172, 18406340]; AK5 [PMID 9434148, 9759482, 14598172, 18406340]; AK7 [PMID 9759482, 14598172, 18406340]; ALDH1A3 [PMID 2669958, 6884990, 9759482, 11579996, 11756679, 11946484 and 4 more]; ALDH1B1 [PMID 5487878, 6338006, 6379302, 7567999, 8155713, 9538213 and 1 more]; ALDH2 [PMID 5487878, 6338006, 6379302, 8155713, 9538213, 11182138]; ALDH3A1 [PMID 2669958, 6884990, 7567999, 9759482, 11579996, 11756679 and 5 more]; ALDH3A2 [PMID 5487878, 6338006, 6379302, 8155713, 9538213, 11182138]; ALDH3B1 [PMID 2669958, 6884990, 7567999, 9759482, 11579996, 11756679 and 5 more]; ALDH3B2 [PMID 2669958, 6884990, 7567999, 9759482, 11579996, 11756679 and 5 more]; ALDH4A1 [PMID 454616, 2088925, 4424886, 4441366, 5099217, 8329439 and 5 more]; ALDH7A1 [PMID 5487878, 6338006, 6379302, 8155713, 9538213, 11182138]; ALDH9A1 [PMID 5487878, 6338006, 6379302, 8155713, 9538213, 11182138]; ALPG [PMID 2669958, 3741411, 6884990, 10884298, 11756679, 12239217 and 3 more]; ALPI [PMID 2669958, 3741411, 6884990, 10884298, 11756679, 12239217 and 3 more]; ALPL [PMID 2669958, 3741411, 6884990, 10884298, 11756679, 12239217 and 3 more]; ALPP [PMID 2669958, 3741411, 6884990, 10884298, 11756679, 12239217 and 3 more]; AMPD1 [PMID 1400401, 2345176, 9759482, 14598172, 18406340]; AMPD2 [PMID 1400401, 2345176, 9759482, 14598172, 18406340]; AMPD3 [PMID 1400401, 2345176, 9759482, 14598172, 18406340]; AMY1A [PMID 385176, 890964, 3109378, 8528071].
FASN catalyses a step that precedes the step catalysed by AMY1B [PMID 385176, 890964, 3109378, 8528071]; AMY1C [PMID 385176, 890964, 3109378, 8528071]; AMY2A [PMID 385176, 890964, 3109378, 8528071]; AMY2B [PMID 385176, 890964, 3109378, 8528071]; ASL [PMID 3463959, 4424886, 4441366, 5099217, 8329439, 10585886 and 5 more]; BAAT [PMID 2669958, 9153233, 9759482, 10092594, 10578051, 10817395 and 12 more]; BBOX1 [PMID 4424886, 4441366, 5099217, 8329439, 9753662, 10585886 and 3 more]; BCAT1 [PMID 911815, 4424886, 4441366, 5099217, 6933702, 8329439 and 10 more]; BCAT2 [PMID 4424886, 4441366, 5099217, 6933702, 8329439, 9165094 and 4 more]; CHAT [PMID 2669958, 10861222, 11756679, 15507492]; CPT1A [PMID 44, 1988962, 2669958, 3955080, 7551818, 7567999 and 34 more]; CPT1B [PMID 44, 1988962, 2669958, 3955080, 7551818, 7567999 and 34 more]; CPT1C [PMID 44, 1988962, 2669958, 3955080, 7551818, 7567999 and 33 more]; CPT2 [PMID 44, 1528846, 1988962, 2669958, 3955080, 7551818 and 34 more]; CYB5R1 [PMID 1904693, 4424190, 6432599, 7515853, 7690540, 7718542 and 24 more]; CYB5R3 [PMID 1904693, 4424190, 6432599, 7515853, 7690540, 7718542 and 24 more]; CYP4A11 [PMID 2669958, 7679927, 8274222, 11756679, 11996015, 15507492]; DLD [PMID 1542694, 2365818, 3718468, 4424886, 4441366, 5099217 and 7 more]; DLST [PMID 1542694, 4424886, 4441366, 5099217, 8329439, 10585886 and 3 more]; ECHS1 [PMID 4452359, 6137188, 7567999, 7834997, 8962082, 11750882 and 2 more]; ELOVL4 [PMID 11138005, 11756679, 15189125, 15507492]; ENPP1 [PMID 2669958, 3741411, 6884990, 10884298, 11756679, 12239217 and 3 more]; FDFT1 [PMID 656447, 3190233, 4424886, 4441366, 5099217, 7616245 and 6 more]; FH [PMID 4424886, 4441366, 5099217, 8329439, 10585886, 14598172 and 5 more]; GLUD2 [PMID 3368458, 4424886, 4441366, 5099217, 8329439, 10585886 and 4 more].
FASN catalyses a step that precedes the step catalysed by GLYCTK [PMID 220505, 2669958, 4561013, 5671058, 11756679, 12815048 and 1 more]; GNPNAT1 [PMID 11756679, 15507492]; GOT1 [PMID 2225456, 3346220, 4424886, 4441366, 5099217, 6930651 and 8 more]; GOT2 [PMID 754189, 1973834, 3346220, 4424886, 4441366, 5099217 and 8 more]; GPD2 [PMID 1924964, 2009071, 2669958, 2884217, 7341659, 9759482 and 5 more]; GPT [PMID 4424886, 4441366, 5099217, 8329439, 9866202, 10585886 and 5 more]; GPT2 [PMID 4424886, 4441366, 5099217, 8329439, 9866202, 10585886 and 5 more]; HADH [PMID 4452359, 6137188, 7567999, 7834997, 8962082, 11750882 and 2 more]; HMGCS1 [PMID 1358203, 11756679, 15507492]; HMGCS2 [PMID 1358203, 11756679, 15507492]; HSD17B10 [PMID 4452359, 6137188, 7567999, 7834997, 8962082, 11750882 and 2 more]; HSD17B4 [PMID 4452359, 6137188, 7567999, 7834997, 8962082, 11750882 and 2 more]; IDH1 [PMID 1735445, 1988962, 2355017, 2669958, 4424886, 4441366 and 12 more]; IDH2 [PMID 1735445, 1988962, 2355017, 2669958, 4424886, 4441366 and 14 more]; KYAT1 [PMID 4424886, 4441366, 5099217, 8329439, 8908429, 10559215 and 7 more]; LDHA [PMID 4066712, 4424886, 4441366, 5099217, 7814412, 8329439 and 4 more]; LDHAL6B [PMID 4066712, 4424886, 4441366, 5099217, 7814412, 8329439 and 4 more]; LDHB [PMID 4066712, 4424886, 4441366, 5099217, 7814412, 8329439 and 4 more]; LEFTY1 [PMID 438652, 2669958, 6173037, 9759482, 10749848, 10884298 and 5 more]; LYZL1 [PMID 385176, 890964, 3109378, 8528071]; MDH1 [PMID 4424886, 4441366, 5099217, 8329439, 9933076, 10585886 and 4 more]; MDH1B [PMID 4424886, 4441366, 5099217, 8329439, 9933076, 10585886 and 4 more]; MDH2 [PMID 4424886, 4441366, 5099217, 8329439, 9933076, 10585886 and 4 more]; ME1 [PMID 1993674, 4424886, 4441366, 5099217, 8329439, 10585886 and 3 more]; ME2 [PMID 1993674, 4424886, 4441366, 5099217, 8329439, 10585886 and 3 more].
FASN catalyses a step that precedes the step catalysed by ME3 [PMID 1993674, 4424886, 4441366, 5099217, 8329439, 10585886 and 3 more]; MECR [PMID 4452359, 6137188, 7567999, 7834997, 8962082, 11750882 and 2 more]; MLYCD [PMID 11756679, 15507492]; NT5C2 [PMID 9759482, 11133996, 14598172, 18406340]; NUDT12 [PMID 2669958, 3741411, 6884990, 10884298, 11756679, 12239217 and 3 more]; OAT [PMID 4424886, 4441366, 5099217, 8329439, 9514741, 10585886 and 3 more]; OGDH [PMID 1542694, 4424886, 4441366, 5099217, 8329439, 10585886 and 3 more]; OLAH [PMID 2669958, 9159116, 11756679, 15507492]; OXCT1 [PMID 4424886, 4441366, 5099217, 8329439, 10585886, 10964512 and 4 more]; OXCT2 [PMID 4424886, 4441366, 5099217, 8329439, 10585886, 10964512 and 4 more]; OXSM [PMID 4452359, 6137188, 7567999, 7834997, 8962082, 11750882]; PDHX [PMID 1542694, 4424886, 4441366, 5099217, 8329439, 10585886 and 3 more]; PECR [PMID 4452359, 6137188, 7567999, 7834997, 8962082, 11750882 and 2 more]; PIGW [PMID 2669958, 11756679, 14517336, 15507492]; PLD1 [PMID 1313850, 1992775, 3085711, 3135804, 7822436, 8240303 and 1 more]; PLOD1 [PMID 4424886, 4441366, 5099217, 8329439, 10585886, 14598172 and 2 more]; PLOD3 [PMID 4424886, 4441366, 5099217, 8329439, 10585886, 14598172 and 2 more]; PNP [PMID 1550832, 6087295, 8438778, 9305963, 14706628]; PRPS1 [PMID 9759482, 14598172, 18406340]; PRPS2 [PMID 9759482, 14598172, 18406340]; PYCR1 [PMID 438652, 2669958, 6173037, 9759482, 10749848, 10884298 and 5 more]; PYCR2 [PMID 438652, 2669958, 6173037, 9759482, 10749848, 10884298 and 5 more]; PYCR3 [PMID 438652, 2669958, 6173037, 9759482, 10749848, 10884298 and 5 more]; RRM1 [PMID 2669958, 11756679, 15507492, 15907797, 17530838, 18286258]; RRM2 [PMID 2669958, 11756679, 15507492, 15907797, 17530838, 18286258].
FASN catalyses a step that precedes the step catalysed by RRM2B [PMID 2669958, 11756679, 15507492, 15907797, 17530838, 18286258]; SAT1 [PMID 11756679, 12803540, 15507492]; SAT2 [PMID 11756679, 12803540, 15507492]; SCD [PMID 2669958, 11756679, 14967823, 15507492]; SCP2 [PMID 7567999, 10706581, 11330072]; SDHA [PMID 4424886, 4441366, 5099217, 6945861, 8329439, 10585886 and 3 more]; SDHB [PMID 4424886, 4441366, 5099217, 6945861, 8329439, 10585886 and 3 more]; SDHC [PMID 4424886, 4441366, 5099217, 6945861, 8329439, 10585886 and 3 more]; SDHD [PMID 4424886, 4441366, 5099217, 6945861, 8329439, 10585886 and 3 more]; SLC13A2 [PMID 4424886, 4441366, 5099217, 8329439, 8946005, 8967342 and 4 more]; SLC13A3 [PMID 4424886, 4441366, 5099217, 8329439, 10099705, 10585886 and 4 more]; SLC25A10 [PMID 3587497, 4424886, 4441366, 5099217, 8329439, 10585886 and 3 more]; SLC25A11 [PMID 4424886, 4441366, 5099217, 8329439, 10585886, 14598172 and 2 more]; SLC25A15 [PMID 1904693, 4424190, 6432599, 7690540, 7718542, 9751058 and 23 more]; SLC25A16 [PMID 2669958, 11158296, 11756679, 12689621, 14598172, 15507492 and 2 more]; SLC25A2 [PMID 1904693, 4424190, 6432599, 7690540, 7718542, 9751058 and 23 more]; SLC25A21 [PMID 4424886, 4441366, 5099217, 8329439, 10585886, 11083877 and 3 more]; SLC27A2 [PMID 2669958, 7567999, 9759482, 9784915, 10198260, 10479480 and 20 more]; SLC27A3 [PMID 2669958, 9878842, 11756679, 12856180, 15507492, 15522816 and 4 more]; SLC27A4 [PMID 9, 2009, 2669958, 7567999, 9878842, 10518211 and 10 more]; SLC27A5 [PMID 2669958, 7567999, 10479480, 10749848, 11756679, 11980911 and 8 more]; SLC27A6 [PMID 2669958, 11756679, 15507492, 16357361, 16868315, 17495600 and 1 more]; SLC28A2 [PMID 1550832, 8438778, 12856181]; SLC28A3 [PMID 1550832, 8438778, 12856181]; SLC29A1 [PMID 1550832, 8438778, 10722669, 12838422, 14607828].
FASN catalyses a step that precedes the step catalysed by SLC29A2 [PMID 1550832, 8438778, 10722669, 12838422]; SLC29A3 [PMID 1550832, 2925670, 8438778, 12838422, 15701636]; SLC2A1 [PMID 1701966, 2182619, 2656669, 3103217, 3109378, 3170580 and 24 more]; SLC2A10 [PMID 1701966, 2182619, 2656669, 3103217, 3109378, 3170580 and 24 more]; SLC2A11 [PMID 1701966, 2182619, 2656669, 3103217, 3109378, 3170580 and 24 more]; SLC2A12 [PMID 1701966, 2182619, 2656669, 3103217, 3109378, 3170580 and 24 more]; SLC2A14 [PMID 1701966, 2182619, 2656669, 3103217, 3109378, 3170580 and 24 more]; SLC2A2 [PMID 1701966, 2182619, 2656669, 3103217, 3109378, 3170580 and 24 more]; SLC2A3 [PMID 1701966, 2182619, 2656669, 3103217, 3109378, 3170580 and 24 more]; SLC2A4 [PMID 1701966, 2182619, 2656669, 3103217, 3109378, 3170580 and 24 more]; SLC2A6 [PMID 1701966, 2182619, 2656669, 3103217, 3109378, 3170580 and 24 more]; SLC2A7 [PMID 1701966, 2182619, 2656669, 3103217, 3109378, 3170580 and 24 more]; SLC2A8 [PMID 1701966, 2182619, 2656669, 3103217, 3109378, 3170580 and 24 more]; SLC2A9 [PMID 1701966, 2182619, 2656669, 3103217, 3109378, 3170580 and 24 more]; SLC33A1 [PMID 11756679, 12739170, 15507492]; SLC43A1 [PMID 911815, 11004451, 11078698, 11311135, 11742806, 12930836 and 3 more]; SLC43A2 [PMID 911815, 11004451, 11078698, 11311135, 11742806, 12930836 and 3 more]; SLC5A1 [PMID 2490366, 3109378, 8063771, 11024018, 11034615, 12748858 and 2 more]; SLC5A10 [PMID 1372904, 1415574, 3109378, 7537337, 7789985, 8282810 and 4 more]; SLC5A12 [PMID 1372904, 1415574, 3109378, 7537337, 7789985, 8282810 and 4 more]; SLC5A2 [PMID 1372904, 1415574, 3109378, 7537337, 7789985, 8282810 and 4 more]; SLC5A3 [PMID 1372904, 1415574, 3109378, 7537337, 7789985, 8282810 and 4 more]; SLC5A9 [PMID 1372904, 1415574, 3109378, 7537337, 7789985, 8282810 and 4 more]; SLC7A5 [PMID 911815, 1904693, 4424190, 6432599, 7690540, 7718542 and 27 more]; SLC7A6 [PMID 911815, 1904693, 4424190, 6432599, 7690540, 7718542 and 27 more].
FASN catalyses a step that precedes the step catalysed by SLC7A9 [PMID 4424886, 4441366, 5099217, 8329439, 10585886, 12739169 and 3 more]; SLCO1B1 [PMID 9334206, 10358072, 12507753, 16847695, 16983557]; SPTLC1 [PMID 2669958, 11756679, 15507492]; SPTLC2 [PMID 2669958, 11756679, 15507492]; SUCLA2 [PMID 4424886, 4441366, 5099217, 8329439, 9765291, 10585886 and 3 more]; SUCLG1 [PMID 4424886, 4441366, 5099217, 8329439, 9765291, 10585886 and 3 more]; SUCLG2 [PMID 4424886, 4441366, 5099217, 8329439, 9765291, 10585886 and 3 more]; SUOX [PMID 1904693, 4424190, 6432599, 7515853, 7690540, 7718542 and 24 more]; TAT [PMID 1973834, 4424886, 4441366, 5099217, 8329439, 10585886 and 3 more]; TMLHE [PMID 627563, 4424886, 4441366, 5099217, 8329439, 10585886 and 5 more]; TUBA8 [PMID 4452359, 6137188, 7567999, 7834997, 8962082, 11750882 and 2 more]; UROD [PMID 4424886, 4441366, 5099217, 8329439, 10585886, 14598172 and 2 more].
FASN controls consumption of (4-hydroxy-3-methoxyphenyl)acetaldehyde [PMID 17379813, 18621017]; (R)-3-Hydroxyhexanoyl-[acp] [PMID 4452359, 6137188, 7567999, 7834997, 8962082, 11750882]; (S)-3-hydroxylauroyl-CoA [PMID 1550553, 1651711, 7150615, 8188243, 8687463, 9553139 and 2 more]; 3'-ketolactose [PMID 3109378]; 3,4-dihydroxymandelaldehyde [PMID 11790142, 12604221]; 3,4-dihydroxymandelic acid [PMID 11790142, 12604221]; 3-Oxohexanoyl-[acp] [PMID 4452359, 6137188, 7567999, 7834997, 8962082, 11750882]; 3-keto-beta-D-galactose [PMID 3109378]; 3alpha,7alpha,12alpha,24-tetrahydroxy-5beta-cholestan-26-oyl-CoA [PMID 11330072]; 3alpha,7alpha-dihydroxy-5beta-cholestan-26-al [PMID 5487878, 6338006, 6379302]; 5beta-cholestane-3alpha,7alpha,12alpha,26-tetrol [PMID 271969, 1591235, 4026854, 7077149]; 5beta-cholestane-3alpha,7alpha,12alpha-triol [PMID 271969, 1591235, 3459552, 4026854, 7077149]; 5beta-cholestane-3alpha,7alpha,26-triol [PMID 5487878, 6338006, 6379302]; 5beta-cholestane-3alpha,7alpha-diol [PMID 1554355, 1591235, 3459552]; 7alpha,12alpha-dihydroxy-5beta-cholestan-3-one [PMID 1591235, 3459552]; 7alpha-hydroxy-5beta-cholestan-3-one [PMID 1554355, 1591235, 3459552]; D-glucopyranose [PMID 3109378]; acetyl-CoA(4-) [PMID 2669958, 11756679, 12689621, 15507492]; carboxyacetyl-[acyl-carrier protein] [PMID 11756679, 15507492]; coenzyme A(4-) [PMID 11756679, 15507492]; decanoyl-CoA(4-) [PMID 11756679, 15507492]; holo-[acyl-carrier protein] [PMID 11756679, 15507492]; homovanillic acid [PMID 17379813, 18621017]; lauroyl-CoA(4-) [PMID 2669958, 11756679, 15507492]; malonyl-CoA(5-) [PMID 2669958, 7567999, 11756679, 12689621, 15507492].
FASN controls consumption of myristoyl-CoA(4-) [PMID 2669958, 11756679, 15507492]; octanoyl-CoA(4-) [PMID 2669958, 11756679, 15507492]; palmitoyl-CoA(4-) [PMID 2669958, 11756679, 15507492]; trans-Hex-2-enoyl-[acp] [PMID 7567999].
FASN controls production of (4-hydroxy-3-methoxyphenyl)acetaldehyde [PMID 17379813, 18621017]; (R)-3-Hydroxyhexanoyl-[acp] [PMID 4452359, 6137188, 7567999, 7834997, 8962082, 11750882]; 3'-ketolactose [PMID 3109378]; 3,4-dihydroxymandelaldehyde [PMID 11790142, 12604221]; 3,4-dihydroxymandelic acid [PMID 11790142, 12604221]; 3-Oxohexanoyl-[acp] [PMID 4452359, 6137188, 7567999, 7834997, 8962082, 11750882]; 3-keto-beta-D-galactose [PMID 3109378]; 3-oxolauroyl-CoA [PMID 1550553, 1651711, 7150615, 8188243, 8687463, 9553139 and 2 more]; 3alpha,7alpha,12alpha-trihydroxy-24-oxo-5beta-cholestan-26-oyl-CoA(4-) [PMID 11330072]; 3alpha,7alpha-dihydroxy-5beta-cholestan-26-al [PMID 5487878, 6338006, 6379302]; 5beta-cholestane-3alpha,7alpha,12alpha,26-tetrol [PMID 271969, 1591235, 4026854, 7077149]; 5beta-cholestane-3alpha,7alpha,12alpha-triol [PMID 271969, 1591235, 3459552, 4026854, 7077149]; 5beta-cholestane-3alpha,7alpha,26-triol [PMID 5487878, 6338006, 6379302]; 5beta-cholestane-3alpha,7alpha-diol [PMID 1554355, 1591235, 3459552]; 7alpha,12alpha-dihydroxy-5beta-cholestan-3-one [PMID 1591235, 3459552]; 7alpha-hydroxy-5beta-cholestan-3-one [PMID 1554355, 1591235, 3459552]; D-glucopyranose [PMID 3109378]; acetyl-CoA(4-) [PMID 11756679, 15507492]; carboxyacetyl-[acyl-carrier protein] [PMID 11756679, 15507492]; coenzyme A(4-) [PMID 2669958, 7567999, 11756679, 12689621, 15507492]; decanoyl-CoA(4-) [PMID 2669958, 11756679, 15507492]; hexadecanoic acid [PMID 2669958, 11756679, 12689621, 15507492]; holo-[acyl-carrier protein] [PMID 11756679, 15507492]; homovanillic acid [PMID 17379813, 18621017]; lauroyl-CoA(4-) [PMID 11756679, 15507492].
FASN controls production of malonyl-CoA(5-) [PMID 11756679, 15507492]; myristoyl-CoA(4-) [PMID 2669958, 11756679, 15507492]; octanoyl-CoA(4-) [PMID 2669958, 11756679, 15507492]; palmitoyl-CoA(4-) [PMID 2669958, 11756679, 15507492]; stearoyl-CoA(4-) [PMID 2669958, 11756679, 15507492]; trans-Hex-2-enoyl-[acp] [PMID 7567999].
FASN controls transport of the chemical (S)-malate(2-) [PMID 4424886, 4441366, 5099217, 8329439, 10585886, 14598172 and 2 more]; 2-oxoglutarate(2-) [PMID 4424886, 4441366, 5099217, 8329439, 10585886, 14598172 and 2 more]; L-citrulline [PMID 1904693, 4424190, 6432599, 7690540, 7718542, 9751058 and 22 more]; L-isoleucine [PMID 911815, 11004451, 11078698, 11311135, 11742806, 16785209]; adenosine [PMID 1550832, 8438778]; adenosine 5'-monophosphate [PMID 9759482, 14598172, 18406340]; bis(beta-glucosyluronate)bilirubin [PMID 16847695, 16983557]; fumarate(2-) [PMID 4424886, 4441366, 5099217, 8329439, 10585886, 14598172 and 2 more]; inosine [PMID 1550832, 8438778]; myo-inositol [PMID 1313850, 1992775, 3085711, 7822436, 8240303, 10785372]; succinate(2-) [PMID 4424886, 4441366, 5099217, 8329439, 10585886, 14598172 and 2 more].